# ser/thr/tyr protein kinase RAD53
KEGG ortholog K02831
Symbol: RAD53
EC: 2.7.11.-

## Pathways
* Cell cycle - yeast (map04111)
* Meiosis - yeast (map04113)

## Functional classification
* KEGG Orthology (KO) > Brite Hierarchies > Protein families: genetic information processing > DNA repair and recombination proteins
* DNA repair and recombination proteins > Eukaryotic type > Check point factors > Other check point factors

## Genes in model organisms
* Saccharomyces cerevisiae (budding yeast): RAD53
* Schizosaccharomyces pombe (fission yeast): cds1

## Cross-references
* COG: COG0515
* GO: 0004712

## References
* Pike BL et al. Mdt1, a novel Rad53 FHA1 domain-interacting protein, modulates DNA damage tolerance and G(2)/M cell cycle progression in Saccharomyces cerevisiae. Mol Cell Biol 24:2779-88 (2004) doi:10.1128/MCB.24.7.2779-2788.2004
* Boddy MN et al. Replication checkpoint kinase Cds1 regulates recombinational repair protein Rad60. Mol Cell Biol 23:5939-46 (2003) doi:10.1128/MCB.23.16.5939-5946.2003
